# Ser/Thr-rich caspase
KEGG ortholog K20010
Symbol: STRICA
EC: 3.4.22.-

Pathways
* Apoptosis - fly (map04214)

Functional classification
* KEGG Orthology (KO) > Brite Hierarchies > Protein families: metabolism > Peptidases and inhibitors
* Peptidases and inhibitors > Cysteine peptidases > Family C14: caspase family

Genes in model organisms
* Drosophila melanogaster (fruit fly): Strica

Cross-references
* GO: 0097200

References
* Baum JS et al. The Drosophila caspases Strica and Dronc function redundantly in programmed cell death during oogenesis. Cell Death Differ 14:1508-17 (2007) doi:10.1038/sj.cdd.4402155
